MNXR178991: TRANS-RXNAVI-26732.ce.brachyexp.KDO2-LIPID-A_KDO2-LIPID-A

Reaction: H(+) [side 1] + ADP [side 1] + alpha-Kdo-(2->4)-alpha-Kdo-(2->6)-lipid A (E. coli) [side 1] + phosphate [side 1] = ATP [side 1] + alpha-Kdo-(2->4)-alpha-Kdo-(2->6)-lipid A (E. coli) [side 2] + H2O [side 1]
Mass and charge balanced. Transport between compartments.
Compounds:
- H(+) (MNXM1; mnx:PROTON), H, charge 1, SMILES [H+]
- ADP (MNXM40333; chebi:456216), C10H12N5O10P2, charge -3, SMILES NC1=NC=NC2=C1N=CN2[C@@H]1O[C@H](COP(=O)([O-])OP(=O)([O-])[O-])[C@@H](O)[C@H]1O
- alpha-Kdo-(2->4)-alpha-Kdo-(2->6)-lipid A (E. coli) (MNXM730505; chebi:58540), C110H196N2O39P2, charge -6, SMILES CCCCCCCCCCCCCC(=O)O[C@H](CCCCCCCCCCC)CC(=O)O[C@@H]1[C@@H](NC(=O)C[C@@H](CCCCCCCCCCC)OC(=O)CCCCCCCCCCC)[C@H](OC[C@H]2O[C@H](OP(=O)([O-])[O-])[C@H](NC(=O)C[C@H](O)CCCCCCCCCCC)[C@@H](OC(=O)C[C@H](O)CCCCCCCCCCC)[C@@H]2O)O[C@H](CO[C@]2(C(=O)[O-])C[C@@H](O[C@]3(C(=O)[O-])C[C@@H](O)[C@@H](O)[C@@H]([C@H](O)CO)O3)[C@@H](O)[C@@H]([C@H](O)CO)O2)[C@H]1OP(=O)([O-])[O-]
- phosphate (MNXM9; chebi:43474), HO4P, charge -2, SMILES [H]OP(=O)([O-])[O-]
- ATP (MNXM3; chebi:30616), C10H12N5O13P3, charge -4, SMILES NC1=NC=NC2=C1N=CN2[C@@H]1O[C@H](COP(=O)([O-])OP(=O)([O-])OP(=O)([O-])[O-])[C@@H](O)[C@H]1O
- H2O (WATER; mnx:WATER), H2O, charge 0, SMILES [H]O[H]

The same reaction in each source database:
- ModelSEED rxn29771 (TRANS-RXNAVI-26732.ce.brachyexp.KDO2-LIPID-A_KDO2-LIPID-A): H2O [inside] + ATP [inside] + kdo2-lipid a [outside] = ADP [inside] + Phosphate [inside] + H+ [inside] + kdo2-lipid a [inside]
